FruA-EIIBC (cpd16170) in ModelSEED biochemistry

Formed in:
- D-Fructose [inside] + FruA-EIIBC-phosphate [outside] <=> D-fructose-1-phosphate [outside] + FruA-EIIBC [outside] (rxn11097)
Consumed in:
- FruA-EIIA-phosphate + FruA-EIIBC <=> FruA-EIIA + FruA-EIIBC-phosphate (rxn11095)